EC 3.2.1.22: alpha-galactosidase (BRENDA) (part 16 of 19)
Reaction: Hydrolysis of terminal, non-reducing alpha-D-galactose residues in alpha-D-galactosides, including galactose oligosaccharides, galactomannans and galactolipids

Temperature optimum (continued):
- 75 °C; Trametes cinnabarina, Geobacillus stearothermophilus [Mitsutomi 1985, Mitsutomi 1984, Ohtakara 1984, Fridjonsson 1999]
- 75 °C (reaction with p-nitrophenyl alpha-D-galactopyranoside); Thermus sp. T2 [Ishiguro 2001]
- 78 °C; Caldanaerobius polysaccharolyticus [King 2002]
- 85 °C (immobilized enzyme); Debaryomyces hansenii [Baffa Junior 2018]
- 90 °C; Saccharolobus solfataricus [Brouns 2006]
- 90-95 °C; Thermotoga maritima [Liebl 1998, Miller 2001]
- 99 °C (in 50 mM sodium phosphate buffer, pH 7); Thermotoga neapolitana [Miller 2001]

Temperature range:
- 10-40 °C; Aspergillus sp. [Waghmare 2007]
- 25-50 °C (25°C: about 35% of maximal activity, 50°C: 40% of maximal activity); Haliotis corrugata [Kusumoto 2000]
- 30-55 °C (55% activity retained); Flavobacterium sp. [Zhou 2010]
- 30-60 °C (about 40% activity at 30°C, about 55% activity at 40°C, about 95% activity at 50°C, 100% activity at 55°C, about 80% activity at 60°C, almost no activity at 70°C); Diehliomyces microsporus [Yang 2015]
- 30-65 °C (more than 50% activity between 30 and 65°C); Sphingomonas sp. [Zhou 2012]
- 30-70 °C (30°C: about 35% of maximal activity, 70°C: about 90% of maximal activity); Phlebia radiata [Prendecka 2003]
- 30-70 °C (about 50% of maximal activity at 30°C and at 70°C, enzyme P1); Glycine max [Guimaraes 2001]
- 35-52 °C (50% activity is observed between 35°C and 50°C); Limosilactobacillus fermentum [Carrera-Silva 2006]
- 35-55 °C (35°C: about 40% of maximal activity, 55°C: about 40% of maximal activity, enzyme P2); Glycine max [Guimaraes 2001]
- 37 °C (60% of maximum activity); Fusarium sp. [Cao 2009a]
- 45-60 °C (intracellular enzyme); Debaryomyces hansenii [Viana 2009]
- 50-75 °C (50°C: about 60% of maximal activity, 75°C: about 50% of maximal activity); Thermomyces lanuginosus [Puchart 2000]
- 60-70 °C; Rasamsonia emersonii [Simila 2010]
- 65-85 °C (about 65% of the maximal activity of the immobilized enzyme is detected between 65 and 85°C. At temperatures above 90°C, a sharp decrease in the enzymatic activity is observed); Debaryomyces hansenii [Baffa Junior 2018]
- 75-95 °C (more than 50% of maximal activity at 75°C and at 95°C, at pH 5); Thermotoga maritima [Miller 2001]

pI:
- 3.5 (AgaS-b3, chromatofocusing); Phlebia radiata [Prendecka 2003]
- 3.9 (isoelectric focusing); Thermomyces lanuginosus [Rezessy-Szabo 2007a, Rezessy-Szabo 2007b]
- 4.1 (isoelectric focusing, intracellular enzyme); Debaryomyces hansenii [Viana 2009]
- 4.2 (isoelectric focusing, isoenzyme alpha-Gal I); Aspergillus niger [Ademark 2001]
- 4.5 (isoelectric focusing, isoenzyme alpha-Gal II); Aspergillus niger [Ademark 2001]
- 4.6 (isoelectric focusing); Tenebrio molitor [Grossmann 2001]
- 4.8 (isoelectric focusing); Penicillium canescens [Sinitsyna 2008]
- 4.9 (calculated); Penicillium canescens [Sinitsyna 2008]
- 4.9 (calculation); Thermotoga neapolitana [Miller 2001]
- 4.9 (isoelectric focusing); Tenebrio molitor, Solanum lycopersicum, Arachis hypogaea, Geobacillus stearothermophilus [Grossmann 2001, Feurtado 2001, Bryant 2001, Gote 2006]
- 4.9 (isoelectric focusing, isoenzyme alpha-Gal III); Aspergillus niger [Ademark 2001]
- 4.9 (isoelectric focusing, isoenzyme alpha-Gal IV); Aspergillus niger [Ademark 2001]
- 4.9 (isoelectric focusing, pH-gradient 3-7); Thermomyces lanuginosus [Puchart 2000]
- 4.91 (isoelectric focusing); Solanum lycopersicum [Feurtado 2001]
- 5 (AgaS-m3, chromatofocusing); Phlebia radiata [Prendecka 2003]
- 5 (calculated); Penicillium canescens [Sinitsyna 2008]
- 5.1 (calculated); Fusarium sp. [Cao 2009a]
- 5.1 (isoelectric focusing); Penicillium canescens [Sinitsyna 2008]
- 5.1 (isoelectric focusing, extracellular enzyme); Debaryomyces hansenii [Viana 2009]
- 5.2 (calculated from amino acid sequence); Sphingomonas sp. [Zhou 2012]
- 5.4 (calculated from amino acid sequence); Rhizopus sp. ACCC 30795 [Cao 2009b]
- 5.6 (calculated from amino acid sequence); Pseudoalteromonas sp. [Balabanova 2010]
- 5.8 (isoelectric focusing); Rhizomucor miehei [Katrolia 2012]
- 6 (AgaS-b2, chromatofocusing); Phlebia radiata [Prendecka 2003]
- 6 (AgaS-m2, chromatofocusing); Phlebia radiata [Prendecka 2003]
- 7.1 (AgaS-b1, chromatofocusing); Phlebia radiata [Prendecka 2003]
- 7.1 (AgaS-m1, chromatofocusing); Phlebia radiata [Prendecka 2003]
- 7.1 (isoelectric focusing); Spodoptera frugiperda [Grossmann 2001]
- 7.2 (isoelectric focusing); Spodoptera frugiperda [Grossmann 2001]
- 7.2 (isoelectric focusing, alpha-galactosidase 2); Carica papaya [Soh 2006]
- 9.3 (isoelectric focusing, alpha-galactosidase 3); Carica papaya [Soh 2006]

pH stability:
- 10 (at pH 10.0 the alpha-galactosidase activity is negligible); Streptomyces griseoloalbus [Anisha 2007]
- 2.2-8; Bispora sp. [Wang 2010]
- 2.3 (12 h, 62% of activity left); Aspergillus ficuum [Zapater 1990]
- 3 (30°C, 2 h, about 50% loss of activity); Tenebrio molitor [Grossmann 2001]
- 3-10 (activity is not detected when the enzyme is reacted in buffers under pH 3.0 or above pH 10.0, activity remains above 80% between pH 4.6-5.2, the enzyme retains more than 80% of its activity between pH 5.0 and 10.0); Rhizopus sp. [Cao 2007]
- 3-12; Fusarium sp. [Cao 2009a]
- 3-7.5 (50°C, 5 h, stable); Thermomyces lanuginosus [Puchart 2000]
- 3-8; Monascus pilosus [Wong 1986]
- 3-8 (inactivation below pH 3 and above pH 8); Oryza sativa [Kim 2002]
- 3-8 (stable); Helianthus annuus [Kim 2003]
- 3-9 (2 h, 37°C); Trametes cinnabarina [Mitsutomi 1985]
- 3.5-8.5 (alpha-Gal II is stable at pH 3.5-8.5 at 25°C); Oryza sativa [Li 2007]
- 3.6-9.9; Aspergillus nidulans [Nakai 2010]
- 4-10; Aspergillus nidulans [Rios 1993]
- 4-11 (the enzyme exhibits more than 40% of its initial activity after incubation in buffers ranging from pH 4.0 to 11.0 at 37°C for 1 h); Sphingomonas sp. [Zhou 2012]
- 4-6 (30°C, 2 h, stable); Tenebrio molitor [Grossmann 2001]
- 4-6 (37°C, 20 min, mutant enzymes S65T, S65A and E66D are stable); Homo sapiens [Ishii 2000]
- 4-7 (37°C, 20 min, wild-type enzyme is stable); Homo sapiens [Ishii 2000]
- 4-7 (alpha-Gal III is stable at pH 4.0-7.0 at 20°C); Oryza sativa [Li 2007]
- 4-7 (stable for 6 h); Aspergillus terreus [Ferreira 2011]
- 4-8; Trichoderma reesei [Zeilinger 1993]
- 4-9 (remains stable in a wide pH range (4.0-9.0) at 55°C for 2 h); Pleurotus floridanus [Ramalingam 2007]
- 4.1-6.7 (more than 50% active between pH 4.1 and 6.7); Saccharolobus solfataricus [Brouns 2006]
- 4.5-10; Rhizomucor miehei [Katrolia 2012]
- 4.5-6 (the enzyme activity remains stable over a wide range of pH 4.5-6.0 for 24 h); Penicillium chrysogenum sp. 23 [Yakimova 2017]
- 4.5-9; Bifidobacterium breve [Zhao 2008]
- 5-10 (highly pH stable over the pH range 5.0-10.0); Rhizopus sp. ACCC 30795 [Cao 2009b]
- 5-7 (stable); Spodoptera frugiperda [Grossmann 2001]
- 5-8 (75°C, 50 mM citrate-phosphate buffer, less than 40% loss of activity after 5 h); Thermotoga maritima [Miller 2001]
- 5-9; Absidia sp. (in: Fungi), Priestia megaterium [Li 2006, Patil 2010]
- 5-9 (enzyme is stable over a wide pH range, retaining more than 80% of the initial activity after incubation in buffers ranging from pH 5.0 to 9.0 at 37°C for 1 h); Flavobacterium sp. [Zhou 2010]
- 5.5 (4°C, 24 h, most stable at); Haliotis corrugata [Kusumoto 2000]
- 5.5-12 (4°C, overnight, stable); Bifidobacterium breve [Xiao 2000]
- 5.5-9 (retains more than 90% of the initial activity at 45°C in a pH range from 5.5-9.0); Thermomyces lanuginosus [Rezessy-Szabo 2007a]
- 6-13 (40°C, 1 h, stable); Thermus sp. T2 [Ishiguro 2001]
- 6-8.5; Bacillus sp. (in: Bacteria) [Akiba 1976]
- 6.1 (mutant enzyme S65T, more than 50% loss of activity after 20 min above); Homo sapiens [Ishii 2000]
- 6.4-8.3 (55°C, stable for at least 24 h); Thermomyces lanuginosus [Rezessy-Szabo 2007b]
- 6.5 (mutant enzyme S65A, more than 50% loss of activity after 20 min above); Homo sapiens [Ishii 2000]
- 6.9 (mutant enzyme S66D, more than 50% loss of activity after 20 min above); Homo sapiens [Ishii 2000]
- 7 (20 min,mutant enzyme S65T shows 3% residual activity, mutant enzyme S65A shows 24% residual activity, mutant enzyme S66D shows 45% residual activity); Homo sapiens [Ishii 2000]
- 7 (stable in narrow range around pH 7.0); Yersinia pestis [Cao 2008]
- 7-9 (isoform Ag-I is highly active and stable over broad pH range showing more than 60% activity up to pH 9.0 with low activities at acidic pH. After 24 h of incubation at 36°C, isoform Ag-I retains 85% enzyme activity at pH 7.0, whereas isoform Ag-II retains 52% activity); Acinetobacter sp. [E 2015]
- 7.4 (above no activity); Homo sapiens [Rietra 1972]
- 7.5 (30°C, 2 h, about 20% loss of activity); Tenebrio molitor [Grossmann 2001]
- 7.5 (above pH 7.5 activities lower than 5%); Homo sapiens [Salvayre 1979]
- 7.5 (retains more than half of its activity after pre-incubation at pH 7.5 and 37°C for 90 min); Homo sapiens [Ishii 2007]
- 7.5-8; Micrococcus sp. [Akiba 1976]
- 8; Poterioochromonas malhamensis [Dey 1981b]
- 8 (20% activity at pH 8.0); Limosilactobacillus fermentum [Carrera-Silva 2006]

Thermal stability:
- 1 h, pH 7, 55% loss in activity; Poterioochromonas malhamensis [Dey 1981b]
- 100 °C (3 min, 50% loss in activity); Thermotoga neapolitana [McCutchen 1996]
- 100 °C (A-1 75% loss of activity after boiling, A-2 100% loss of activity after boiling); Homo sapiens [Mapes 1973a]
- 100 °C (half-life: 2.5 min); Thermotoga neapolitana [Miller 2001]
- 20 °C (the enzyme is stable at 20°C for 24 h); Pseudoalteromonas sp. KMM 701 [Golotin 2016]
- 25 °C (1 h, pH 7, 85% loss in activity); Poterioochromonas malhamensis [Dey 1981b]
- 25-55 °C (the enzyme is active at moderately high temperatures (55°C), no activity loss is observed after 30 min of incubation at 50°C, at 25°C the enzyme still keeps 20% activity, whereas at temperatures above 55°C it drastically decreases); Limosilactobacillus fermentum [Carrera-Silva 2006]
- 25-60 °C (the enzyme is stable from 25 to 40°C for 24 h. At 45°C the activity falls to 80%, at 50°C to 72% and at 60°C the activity is completely lost); Penicillium chrysogenum sp. 23 [Yakimova 2017]
- 30 °C (up to 30°C the enzyme is stable); Aspergillus nidulans [Rios 1993]
- 35 °C (alpha-Gal II is stable for 1 h up to 35°C at pH 5.0); Oryza sativa [Li 2007]
- 35 °C (alpha-Gal III is stable for 1 h up to 20°C at pH 5.0); Oryza sativa [Li 2007]
- 35 °C (at higher temperatures enzymes unstable); Bacillus sp. (in: Bacteria), Micrococcus sp. [Akiba 1976]
- 35 °C (at temperatures above 35°C, the enzyme production decreases considerably); Streptomyces griseoloalbus [Anisha 2007]
- 37 °C (20 min, wild-type enzyme is stable in the pH-range 4.0-7.0, mutant enzymes S65T, S65A and E66D are stable in the pH-range 4.0-6.0); Homo sapiens [Ishii 2000]
- 37 °C (mutant protein at pH 7 unstable, at pH 5 stable); Homo sapiens [Ishii 1993]
- 37 °C (retains more than half of its activity after pre-incubation at pH 7.5 and 37°C for 90 min); Homo sapiens [Ishii 2007]
- 40 °C (2 h, both enzymes retain about 50% of their original activity); Glycine max [Guimaraes 2001]
- 40 °C (inactivation above); Oryza sativa [Kim 2002]
- 40 °C (stable); Tachigali multijuga [Fialho 2008]
- 40 °C (stable for 3 h); Leuconostoc mesenteroides, Latilactobacillus curvatus [Yoon 2008]
- 40-50 °C (no loss in enzyme activity is observed after incubation for 5 h at 40°C, the enzyme maintains about 65% of its original activity after 2 h at 45°C, about 90% of the activity is lost during 30 min at 50°C); Penicillium griseoroseum [Falkoski 2006]
- 40-50 °C (the enzyme maintains about 90% and 70% of its original activity after 4 h and 10 h at 40°C, respectively, at 50°C 91% of its original activity is lost after 30 min of incubation); Glycine max [Falkoski 2006]
- 40-60 °C (activity is 80% of maximum between 40°C and 55°C, the enzyme retains less than 25% of its activity at above 60°C and is stable at 50°C, no activity is lost after 30 min incubation, after 10, 20 and 30 min incubation at 60°C, 38%, 18% and 7% of activity remains, respectively); Rhizopus sp. [Cao 2007]
- 40-60 °C (the enzyme remains fully stable for 22 h at temperatures up to 40°C and is inactivated after 5 h at temperatures above 60°C); Talaromyces flavus [Simerska 2007]
- 43 °C (10 min, 50% loss in activity); Spinacia oleracea [Dey 1972]
- 45 °C (1 h, stable up to); Helianthus annuus [Kim 2003]
- 45 °C (alpha-galactosidase II, unstable above); Medicago sativa [McCleary 1988]
- 45 °C (retains more than 90% of the initial activity at 45°C in a pH range from 5.5-9.0); Thermomyces lanuginosus [Rezessy-Szabo 2007a]
- 45 °C (retains more than 95% activity after 15 min incubation up to 45°C at pH 5.0); Aspergillus nidulans [Nakai 2010]
- 45-95 °C (the immobilized enzyme retains 100% of its activity when incubated at 45 and 65°C for 24 h. The half-lifes of the immobilized enzyme at 45, 65, 85 and 95°C are 4.4 h, 4.2 h, 3.9 h and 0.12 h, respectively. The enzyme has 75% of its activity after pre-incubation at 85°C for 30 h); Debaryomyces hansenii [Baffa Junior 2018]
- 47 °C (10 min, 50% loss of activity, alpha-galactosidase 2); Carica papaya [Soh 2006]
- 48 °C (10 min, 50% loss of activity, alpha-galactosidase 3); Carica papaya [Soh 2006]
- 50 °C (1 h, 70% of activity recovered); Trichoderma reesei [Zeilinger 1993]
- 50 °C (10 min, 3% residual activity); Yersinia pestis [Cao 2008]
- 50 °C (30 min, 79% loss of activity); Tachigali multijuga [Fialho 2008]
- 50 °C (30 min, no loss of activity); Fusarium sp. [Cao 2009a]
- 50 °C (45 min, 90% loss of activity of enzyme P1 and P2); Glycine max [Guimaraes 2001]
- 50 °C (5 min, 50% loss in activity); Stachys affinis [Ueno 1980]
- 50 °C (60 min, 30% loss in activity); Streptococcus pneumoniae [Dey 1972]
- 50 °C (completely inactive at temperatures below 50°C); Saccharolobus solfataricus [Brouns 2006]
- 50 °C (mutant enzymes Q279E and R301Q are almost completely inactivated after 30 min at 50°C, while the wild-type enzyme retains 43% of its original activity even after 60 min); Homo sapiens [Kase 2000]
- 50 °C (no loss in activity after 10 days at 50°C); Rasamsonia emersonii [Simila 2010]
- 50 °C (retains 90% of its initial activity after 70 h at 50°C); Aspergillus terreus [Ferreira 2011]
- 50 °C (stable below); Bifidobacterium breve [Zhao 2008]
- 50-60 °C (the recombinant enzyme loses about 60% of the initial activity after incubation at 50°C for 30 min and is completely inactivated at 60°C for 5 min); Rhizopus sp. ACCC 30795 [Cao 2009b]
- 52 °C (1 h, 90% loss of activity); Homo sapiens [Kusiak 1978a]
- 55 °C (10 min, 50% loss of activity, alpha-galactosidase 1); Carica papaya [Soh 2006]
- 55 °C (15 min, 90% loss of activity); Streptomyces olivaceus [Dey 1972]
- 55 °C (30 min, 100% residual activity); Rhizomucor miehei [Katrolia 2012]
- 55 °C (5 min, 20% loss in activity); Bos taurus [Dey 1972]
- 55 °C (5 min, pH 4.5, 50% inactivation, alpha-galactosidase II); Solanum lycopersicum [Pressey 1984]
- 55 °C (60 min, 35% loss in activity); Aspergillus niger [Dey 1972]
- 55 °C (pH 6.4-8.3, stable for at least 24 h); Thermomyces lanuginosus [Rezessy-Szabo 2007b]
- 55 °C (quickly inactivated at higher temperatures); Saccharum officinarum [Chinen 1981]
- 60 °C (1 h, stable up to); Thermus sp. T2 [Ishiguro 2001]
- 60 °C (20 min, 15% loss of activity); Prunus dulcis [Dey 1972]
- 60 °C (30 min, 4.6% residual activity); Fusarium sp. [Cao 2009a]
- 60 °C (30 min, 70% reidual activity); Rhizomucor miehei [Katrolia 2012]
- 60 °C (5 min, complete loss in activity); Bos taurus [Dey 1972]
- 60 °C (alpha-galactosidase I, 30 min, 42% loss in activity, alpha-galactosidase II, 30 min, 81% loss of activity); Vicia faba [Dey 1972]
- 60 °C (loss 90% of its residual activity within 120 min at 60°C); Priestia megaterium [Patil 2010]
- 60 °C (pH 4.5, 50 mM sodium acetate buffer, stable for 6 h); Thermomyces lanuginosus [Puchart 2000]
- 60 °C (the enzyme has a half-life of more than 60 min at 60°C and retains about 25% activity at 20°C, and about 10% at 10°C. At 65°C and 70°C, the enzyme activity decreases rapidly); Sphingomonas sp. [Zhou 2012]
- 60 °C (the enzyme maintains about 100% and 40% of its original activity after 3 h and 36 h at 60°C, respectively); Aspergillus terreus [Falkoski 2006]
- 60-65 °C (the enzyme is fairly stable at temperatures up to 60°C and has 87% of its full activity at 65°C after 2 h of incubation); Absidia sp. (in: Fungi) [Li 2006]
- 60-70 °C (loses 20% and 50% of the original activity in 30 min at 60°C and 70°C, respectively); Pleurotus floridanus [Ramalingam 2007]
- 62 °C (5 min, 20% loss in activity); Canavalia ensiformis [Dey 1972]
- 65 °C (10 min, 15% loss of activity); Saccharopolyspora erythraea [Post 2005]
- 65 °C (10 min, 33% of activity left); Aspergillus ficuum [Zapater 1990]
- 65 °C (10 min, 85% residual activity); Saccharopolyspora erythraea [Post 2005]
- 65 °C (36.5 h, 12% loss of activity); Caldanaerobius polysaccharolyticus [King 2002]
- 65 °C (40 min, stable); Aspergillus terreus [Shankar 2009]
- 65 °C (5 min incubation at 65°C results in complete inactivation of the purified enzyme); Thermomyces lanuginosus [Rezessy-Szabo 2007a]
- 65 °C (pH 4.5, 50 mM sodium acetate buffer, about 30% loss of activity after 2 h, about 50% loss of activitry after 3 h, about 90% loss of activity after 6 h); Thermomyces lanuginosus [Puchart 2000]
- 70 °C (1 h, 50% loss of activity); Thermus sp. T2 [Ishiguro 2001]
- 70 °C (15 min, 70% of activity retained); Vonarxula javanica [Cavazzoni 1987]
- 70 °C (19 h, 50% loss in activity); Geobacillus stearothermophilus [Fridjonsson 1999]
- 70 °C (30 min, complete loss in activity); Helix pomatia [Dey 1972]
- 70 °C (30 min, stable); Ganoderma lucidum [Sripuan 2003]
- 70 °C (36.5 h, 16% loss of activity); Caldanaerobius polysaccharolyticus [King 2002]
- 70 °C (5 min, pH 5.2, 50% inactivation, alpha-galactosidase I); Solanum lycopersicum [Pressey 1984]
- 70 °C (half-life of inactivation at 70°C is 30 min); Geobacillus stearothermophilus [Gote 2006]
- 70 °C (pH 4.5, 50 mM sodium acetate buffer, about 75% loss of activity after 30 min); Thermomyces lanuginosus [Puchart 2000]
- 70-90 °C (the half-life of isoform Ag-I varies from 1.85 h at 90°C to 7.6 h at 70°C); Acinetobacter sp. [E 2015]
- 75 °C (40 min, 16% loss in activity); Vicia sativa [Dey 1972]
- 75 °C (50% active at 75°C); Saccharolobus solfataricus [Brouns 2006]
- 75 °C (pH 7, 20 mM Tris-HCl buffer, 1 mg/ml protein concentration, 50% loss of activity after 7 days); Thermotoga maritima [Miller 2001]
- 80 °C (15 min, pH 5); Trametes cinnabarina [Mitsutomi 1985]
- 80 °C (3 h, no loss in activity); Phanerodontia chrysosporium [Brumer III 1999a]
- 80 °C (pH 7, 20 mM Tris-HCl buffer, 1 mg/ml protein concentration, 50% loss of activity after 48 h); Thermotoga maritima [Miller 2001]

References:
[Kusiak 1978a] Kusiak, J.W.; Quirk, J.M.; Brady, R.O. Ceramide trihexosidase from human placenta (1978), Methods Enzymol., 50, 533-537.
[Mapes 1973a] Mapes, C.A.; Suelter, C.H.; Sweeley, C.C. Isolation and characterization of ceramide trihexosidases (form A) from human plasma (1973), J. Biol. Chem., 248, 2471-2479.
[Rietra 1972] Rietra, P.J.G.M.; Tager, J.M.; Borst, P. Detection and properties of an acid alpha-galactosidase (ceramidetrihexosidase) in normal human urine (1972), Biochim. Biophys. Acta, 279, 436-445.
[Dey 1972] Dey, P.M.; Pridham, J.B. Biochemistry of alpha-galactosidases (1972), Adv. Enzymol. Relat. Areas Mol. Biol., 36, 91-130.
[McCleary 1988] McCleary, B.V. alpha-D-Galactosidase from lucerne and guar seed (1988), Methods Enzymol., 160, 627-632.
[Mitsutomi 1985] Mitsutomi, M.; Uchida, Y.; Ohtakara, A. Immobilization of thermostable alpha-galactosidase from Pycnoporus cinnabarinus on chitin and some properties of the immobilized enzyme (1985), J. Ferment. Technol., 63, 325-329.
[Cavazzoni 1987] Cavazzoni, V.; Adami, A.; Craveri, R. alpha-Galactosidase from yeast Candida javanica (1987), Appl. Microbiol. Biotechnol., 26, 555-559.
[Wong 1986] Wong, H.C.; Hu, C.A.; Yeh, H.L.; Su, W.; Lu, H.C.; Lin, C.F. Production, purification and characterization of alpha-galactosidase from Monascus pilosus (1986), Appl. Environ. Microbiol., 52, 1147-152.
[Mitsutomi 1984] Mitsutomi, M.; Ohtakara, A. A simplified procedure for purification and crystallization of thermostable alpha-galactosidase from Pycnoporus cinnabarinus (1984), Agric. Biol. Chem., 48, 3153-3155.
[Ohtakara 1984] Ohtakara, A.; Mitsutomi, M.; Uchida, Y. Purification and enzymatic properties of alpha-galactosidase from Pycnoporus cinnabarinus (1984), Agric. Biol. Chem., 48, 1319-1327.
[Pressey 1984] Pressey, R. Tomato alpha-Galactosidases: conversion of human type B erythrocytes to type O (1984), Phytochemistry, 23, 55-58.
[Chinen 1981] Chinen, I.; Nakamura, T.; Fukuda, N. Purification and properties of alpha-galactosidase from immature stalks of Saccharum officinarum (sugar cane) (1981), J. Biochem., 90, 1453-1461.
[Dey 1981b] Dey, P.M.; Kaus, H. alpha-Galactosidase of Proterioochromonas malhamensis (1981), Phytochemistry, 20, 45-48.
[Ueno 1980] Ueno, Y.; Ikami, T.; Yamauchi, R.; Kato, K. Purification and some properties of alpha-galactosidase from tubers of Stachys affinis (1980), Agric. Biol. Chem., 44, 2623-2629.
[Salvayre 1979] Salvayre, R.; Maret, A.; Negre, A.; Douste-Blazy, L. Properties of multiple molecular forms of alpha-galactosidase and alpha-N-acetylgalactosaminidase from normal and fabry leukocytes (1979), Eur. J. Biochem., 100, 377-383.
[Akiba 1976] Akiba, T.; Horikoshi, K. Properties of alpha-galactosidases of alkalophilic bacteria (1976), Agric. Biol. Chem., 40, 1851-1855.
[Fridjonsson 1999] Fridjonsson, O.; Watzlawick, H.; Gehweiler, A.; Mattes, R. Thermostable alpha-Galactosidas from Bacillus stearothermophilus NUB3621: cloning, sequencing and characterization (1999), FEMS Microbiol. Lett., 176, 147-153.
[Brumer III 1999a] Brumer III, H.; Sims, P.F.G.; Sinnott.M.L. Lignocellulose degradation by Phanerochaete chrysosporium: purification and characterization of the main alpha-galactosidase (1999), Biochem. J., 339, 43-53.
[Zeilinger 1993] Zeilinger, S.; Kristufek, D.; Arisan-Atac, I.; Hodits, R.; Kubicek, C.P. Conditions of formation, purification, and characterization of an alpha-galactosidase of Trichoderma reesei RUT C-30 (1993), Appl. Biochem. Biotechnol., 59, 1347-1353.
[Liebl 1998] Liebl, W.; Wagner, B.; Schellhase, J. Properties of an alpha-Galactosidas, and structure of its gene galA, within an alpha- and beta-galactoside utilization gene cluster of the hyperthermophilic bacterium Thermotoga maritima (1998), Syst. Appl. Microbiol., 21, 1-11.
[Ishii 1993] Ishii, S.; Kase, R.; Sakuraba, H.; Suzuki, Y. Characterization of a mutant alpha-Galactosidas gene product for the late-onset cardiac form of fabry disease (1993), Biochem. Biophys. Res. Commun., 197, 1585-1589.
[Zapater 1990] Zapater, I.G.; Ullah, A.H.J.; Wodzinsky, R.J. Extracellular alpha-galactosidase (e.c. 3.2.1.22) from Aspergillus ficuum NRRL 3135 purification and characterization (1990), Prep. Biochem., 20, 263-296.
[Rios 1993] Rios, S.; Pedregosa, A.M.; Monistrol, I.F.; Laborda, F. Purification and molecular properties of an alpha-galactosidase synthesized and secreted by Aspergillus nidulans (1993), FEMS Microbiol. Lett., 112, 35-42.
[McCutchen 1996] McCutchen, C.M.; Duffaud, G.D.; Leduc, P.; Petersen, A.R.H.; Tayal, A.; Khan, S.A.; Kelly, R.M. Characterization of extremely thermostable enzymatic breakers (alpha-1,6-galactosidase and beta-1,4-mannanase) from the hyperthermophilic bacterium Thermotoga neapolitana 5068 for hydrolysis of guar gum (1996), Biotechnol. Bioeng., 52, 332-339.
[Prendecka 2003] Prendecka, M.; Szyjka, K.; Rogalski, J. Purification and properties of alpha-galactosidase isozymes from Phlebia radiata (2003), Acta Microbiol. Pol., 52, 25-33.
[Ishiguro 2001] Ishiguro, M.; Kaneko, S.; Kuno, A.; Koyama, Y.; Yoshida, S.; Park, G.G.; Sakakibara, Y.; Kusakabe, I.; Kobayashi, H. Purification and characterization of the recombinant Thermus sp. strain T2 alpha-galactosidase expressed in Escherichia coli (2001), Appl. Environ. Microbiol., 67, 1601-1606.
[Ishii 2000] Ishii, S.; Suzuki, Y.; Fan, J.Q. Role of Ser-65 in the activity of alpha-galactosidase A: characterization of a point mutation (S65T) detected in a patient with Fabry disease (2000), Arch. Biochem. Biophys., 377, 228-233.
[Kase 2000] Kase, R.; Bierfreund, U.; Klein, A.; Kolter, T.; Utsumi, K.; Itoh, K.; Sandhoff, K.; Sakuraba, H. Characterization of two alpha-galactosidase mutants (Q279E and R301Q) found in an atypical variant of fabry disease (2000), Biochim. Biophys. Acta, 1501, 227-235.
[Puchart 2000] Puchart, V.; Vrsanska, M.; Bhat, M.K.; Biely, P. Purification and characterization of alpha-galactosidase from a thermophilic fungus Thermomyces lanuginosus (2000), Biochim. Biophys. Acta, 1524, 27-37.
[Sripuan 2003] Sripuan, T.; Aoki, K.; Yamamoto, K.; Tongkao, D.; Kumagai, H. Purification and characterization of thermostable alpha-galactosidase from Ganoderma lucidum (2003), Biosci. Biotechnol. Biochem., 67, 1485-1491.
[Xiao 2000] Xiao, M.; Tanaka, K.; Quian, X.M.; Yamamoto, K.; Kumagai, H. High-yield production and characterization of alpha-galactosidase from Bifidobacterium breve grown on raffinose (2000), Biotechnol. Lett., 22, 747-751.
[Kim 2003] Kim, W.D.; Kaneko, S.; Park, G.G.; Tanaka, H.; Kusakabe, I.; Kobayashi, H. Purification and characterization of alpha-galactosidase from sunflower seeds (2003), Biotechnol. Lett., 25, 353-358.
[Grossmann 2001] Grossmann, G.A.; Terra, W.R. alpha-Galactosidases from the larval midgut of Tenebrio molitor (coleoptera) and Spodoptera frugiperda (lepidoptera) (2001), Comp. Biochem. Physiol. B, 128, 109-122.
[Kusumoto 2000] Kusumoto, K.; Shirahata, S.; Kamei, Y. Purification and characterization of alpha-D-galactosidase produced by ADG cell line established from abalon digestive gland (2000), Cytotechnology, 33, 47-52.
[Ademark 2001] Ademark, P.; Larsson, M.; Tjerneld, F.; Stalbrand, H. Multiple alpha-galactosidases from Aspergillus niger: purification, characterization and substrate specificities (2001), Enzyme Microb. Technol., 29, 441-448.
[King 2002] King, M.R.; White, B.A.; Blaschek, H.P.; Chassy, B.M.; Mackie, R.I.; Cann, I.K.O. Purification and characterization of a thermostable alpha-galactosidase from Thermoanaerobacterium polysaccharolyticum (2002), J. Agric. Food Chem., 50, 5676-5682.
[Feurtado 2001] Feurtado, J.A.; Banik, M.; Bewley, J.D. the cloning and characterization of alpha-galactosidase present during and following germination of tomato (Lycopersicon esculentum Mill.) seed (2001), J. Exp. Bot., 52, 1239-1249.
[Bryant 2001] Bryant, R.J.; Rao, D.R. Purification and characterization of alpha-galactosidase from peanuts (2001), J. Food Biochem., 25, 139-156.
[Miller 2001] Miller, E.S.; Parker, K.N.; Liebl, W.; Lam, D.; Callem, W.; Snead, M.A.; mathur, E.J.; Short, J.M.; Kelly, R.M. alpha-D-Galactosidases from Thermotoga species (2001), Methods Enzymol., 330, 246-260.
[Guimaraes 2001] Guimaraes, V.M.; Tavares de Rezende, S.; Moreira, M.A.; Goncalves de Barros, E.; Felix, C.R. Characterization of alpha-galactosidases from germinating soybean seed and their use for hydrolysis of oligosaccharides (2001), Phytochemistry, 58, 67-73.
[Kim 2002] Kim, W.D.; Kobayashi, O.; Kaneko, S.; Sakakibara, Y.; Park, G.G.; Kusakabe, I.; Tanaka, H.; Kobayashi, H. alpha-Galactosidase from cultured rice (Oryza sativa L. var. Nipponbare) cells (2002), Phytochemistry, 61, 621-630.
[Post 2005] Post, D.A.; Luebke, V.E. Purification, cloning, and properties of alpha-galactosidase from Saccharopolyspora erythraea and its use as a reporter system (2005), Appl. Microbiol. Biotechnol., 67, 91-96.
[Soh 2006] Soh, C.P.; Ali, Z.M.; Lazan, H. Characterisation of an alpha-galactosidase with potential relevance to ripening related texture changes (2006), Phytochemistry, 67, 242-254.
[Ishii 2007] Ishii, S.; Chang, H.H.; Kawasaki, K.; Yasuda, K.; Wu, H.L.; Garman, S.C.; Fan, J.Q. Mutant alpha-galactosidase A enzymes identified in Fabry disease patients with residual enzyme activity: biochemical characterization and restoration of normal intracellular processing by 1-deoxygalactonojirimycin (2007), Biochem. J., 406, 285-295.
[Rezessy-Szabo 2007a] Rezessy-Szabo, J.M.; Nguyen, Q.D.; Hoschke, A.; Braet, C.; Hajos, G.; Claeyssens, M. A novel thermostable alpha -galactosidase from the thermophilic fungus Thermomyces lanuginosus CBS 395.62/b: Purification and characterization (2007), Biochim. Biophys. Acta, 1770, 55-62.
[Li 2007] Li, S.; Kim, W.D.; Kaneko, S.; Prema, P.A.; Nakajima, M.; Kobayashi, H. Expression of rice (Oryza sativa L. var. Nipponbare) alpha-galactosidase genes in Escherichia coli and characterization (2007), Biosci. Biotechnol. Biochem., 71, 520-526.
[Carrera-Silva 2006] Carrera-Silva, E.A.; Silvestroni, A.; LeBlanc, J.G.; Piard, J.C.; Savoy de Giori, G.; Sesma, F. A thermostable alpha-galactosidase from Lactobacillus fermentum CRL722: genetic characterization and main properties (2006), Curr. Microbiol., 53, 374-378.
[Cao 2007] Cao, Y.; Yang, P.; Shi, P.; Wang, Y.; Luo, H.; Meng, K.; Zhang, Z.; Wu, N.; Yao, B.; Fan, Y. Purification and characterization of a novel protease-resistant alpha-galactosidase from Rhizopus sp. F78 ACCC 30795 (2007), Enzyme Microb. Technol., 41, 835-841.
[Ramalingam 2007] Ramalingam, S.T.; Saraswathy, N.; Sadasivam, S.; Subha, K.; Poorani, N. Purification and properties of alpha-galactosidase from white-rot fungus Pleurotus florida (2007), Indian J. Biochem. Biophys., 44, 76-81.
[Falkoski 2006] Falkoski, D.L.; Guimaraes, V.M.; Callegari, C.M.; Reis, A.P.; de Barros, E.G.; de Rezende, S.T. Processing of soybean products by semipurified plant and microbial alpha-galactosidases (2006), J. Agric. Food Chem., 54, 10184-10190.
[Brouns 2006] Brouns, S.J.; Smits, N.; Wu, H.; Snijders, A.P; Wright, P.C.; de Vos, W.M.; van der Oost, J. Identification of a novel alpha-galactosidase from the hyperthermophilic archaeon Sulfolobus solfataricus. (2006), J. Bacteriol., 188, 2392-2399.
[Simerska 2007] Simerska, P.; Monti, D.; Cechova, I.; Pelantova, H.; Mackova, M.; Bezouska, K.; Riva, S.; Kren, V. Induction and characterization of an unusual alpha-D-galactosidase from Talaromyces flavus (2007), J. Biotechnol., 128, 61-71.
[Waghmare 2007] Waghmare, S.R.; Ghosh, J.S.; Govindwar, S.P. alpha-Galactosidase activity from Aspergillus species on melibiose (2007), J. Microb. World, 9, 218-222.
[Gote 2006] Gote, M.M.; Khan, M.I.; Gokhale, D.V.; Bastawde, K.B.; Khire, J.M. Purification, characterization and substrate specificity of thermostable alpha-galactosidase from Bacillus stearothermophilus (NCIM-5146) (2006), Process Biochem., 41, 1311-1317.
[Li 2006] Li, H.; Liang, W.Q.; Wang, Z.Y.; Luo, N.; Wu, X.Y.; Hu, J.M.; Lu, J.Q.; Zhang, X.Y.; Wu, P.C.; Liu, Y.H. Enhanced Production and Partial Characterization of Thermostable ?-galactosidase by Thermotolerant Absidia sp.WL511 in Solid-state Fermentation using Response Surface Methodology (2006), World J. Microbiol. Biotechnol., 22, 1-7.
[Anisha 2007] Anisha, G.S.; Prema, P. Production of ?-galactosidase by a novel actinomycete Streptomyces griseoloalbus and its application in soymilk hydrolysis (2007), World J. Microbiol. Biotechnol., 23, 859-864.
[Shankar 2009] Shankar, S.K.; Dhananjay, S.K.; Mulimani, V.H. Purification and characterization of thermostable alpha-galactosidase from Aspergillus terreus (GR) (2009), Appl. Biochem. Biotechnol., 152, 275-285.
[Cao 2009a] Cao, Y.; Wang, Y.; Meng, K.; Bai, Y.; Shi, P.; Luo, H.; Yang, P.; Zhou, Z.; Zhang, Z.; Yao, B. A novel protease-resistant alpha-galactosidase with high hydrolytic activity from Gibberella sp. F75: gene cloning, expression, and enzymatic characterization (2009), Appl. Microbiol. Biotechnol., 83, 875-884.
[Sinitsyna 2008] Sinitsyna, O.A.; Fedorova, E.A.; Vakar, I.M.; Kondratieva, E.G.; Rozhkova, A.M.; Sokolova, L.M.; Bubnova, T.M.; Okunev, O.N.; Chulkin, A.M.; Vinetsky, Y.P.; Sinitsyn, A.P. Isolation and characterization of extracellular alpha-galactosidases from Penicillium canescens (2008), Biochemistry (Moscow), 73, 97-106.
[Cao 2008] Cao, Y.; Huang, H.; Meng, K.; Yang, P.; Shi, P.; Wang, Y.; Luo, H.; Zhang, Z.; Wu, N.; Yao, B. Cloning and functional expression of an alpha-galactosidase from Yersinia pestis biovar Microtus str. 91001 (2008), Biosci. Biotechnol. Biochem., 72, 2203-2205.
[Zhao 2008] Zhao, H.; Lu, L.; Xiao, M.; Wang, Q.; Lu, Y.; Liu, C.; Wang, P.; Kumagai, H.; Yamamoto, K. Cloning and characterization of a novel alpha-galactosidase from Bifidobacterium breve 203 capable of synthesizing Gal-alpha-1,4 linkage (2008), FEMS Microbiol. Lett., 285, 278-283.
[Yoon 2008] Yoon, M.Y.; Hwang, H.J. Reduction of soybean oligosaccharides and properties of alpha-D-galactosidase from Lactobacillus curvatus R08 and Leuconostoc mesenteroides [corrected] JK55 (2008), Food Microbiol., 25, 815-823.
[Viana 2009] Viana, P.A.; de Rezende, S.T.; Passos, F.M.; Oliveira, J.S.; Teixeira, K.N.; Santos, A.M.; Bemquerer, M.P.; Rosa, J.C.; Santoro, M.M.; Guimaraes, V.M. Debaryomyces hansenii UFV-1 intracellular alpha-galactosidase characterization and comparative studies with the extracellular enzyme (2009), J. Agric. Food Chem., 57, 2515-2522.
[Fialho 2008] Fialho, L.d.S.; Guimaraes, V.M.; Callegari, C.M.; Reis, A.P.; Barbosa, D.S.; Borges, E.E.; Moreira, M.A.; de Rezende, S.T. Characterization and biotechnological application of an acid alpha-galactosidase from Tachigali multijuga Benth. seeds (2008), Phytochemistry, 69, 2579-2585.
[Cao 2009b] Cao, Y.; Wang, Y.; Luo, H.; Shi, P.; Meng, K.; Zhou, Z.; Zhang, Z.; Yao, B. Molecular cloning and expression of a novel protease-resistant GH-36 alpha-galactosidase from Rhizopus sp. F78 ACCC 30795 (2009), J. Microbiol. Biotechnol., 19, 1295-1300.
[Balabanova 2010] Balabanova, L.A.; Bakunina, I.Y.; Nedashkovskaya, O.I.; Makarenkova, I.D.; Zaporozhets, T.S.; Besednova, N.N.; Zvyagintseva, T.N.; Rasskazov, V.A. Molecular characterization and therapeutic potential of a marine bacterium Pseudoalteromonas sp. KMM 701 alpha-galactosidase (2010), Mar. Biotechnol., 12, 111-120.
[Ferreira 2011] Ferreira, J.G.; Reis, A.P.; Guimaraes, V.M.; Falkoski, D.L.; Fialho, L.d.a..S.; de Rezende, S.T. Purification and characterization of Aspergillus terreus alpha-galactosidases and their use for hydrolysis of soymilk oligosaccharides (2011), Appl. Biochem. Biotechnol., 164, 1111-1125.
[Zhou 2010] Zhou, J.; Shi, P.; Huang, H.; Cao, Y.; Meng, K.; Yang, P.; Zhang, R.; Chen, X.; Yao, B. A new beta-galactosidase from symbiotic Flavobacterium sp. TN17 reveals four residues essential for beta-galactosidase activity of gastrointestinal bacteria (2010), Appl. Microbiol. Biotechnol., 88, 1297-1309.
[Wang 2010] Wang, H.; Luo, H.; Li, J.; Bai, Y.; Huang, H.; Shi, P.; Fan, Y.; Yao, B. An alpha-galactosidase from an acidophilic Bispora sp. MEY-1 strain acts synergistically with beta-mannanase (2010), Biores. Technol., 101, 8376-8382.
[Nakai 2010] Nakai, H.; Baumann, M.J.; Petersen, B.O.; Westphal, Y.; Hachem, M.A.; Dilokpimol, A.; Duus, J.?.; Schols, H.A.; Svensson, B. Aspergillus nidulans alpha-galactosidase of glycoside hydrolase family 36 catalyses the formation of alpha-galacto-oligosaccharides by transglycosylation (2010), FEBS J., 277, 3538-3551.
[Patil 2010] Patil, A.G.; K, P.K.; Mulimani, V.H.; Veeranagouda, Y.; Lee, K. alpha-Galactosidase from Bacillus megaterium VHM1 and its application in removal of flatulence-causing factors from soymilk (2010), J. Microbiol. Biotechnol., 20, 1546-1554.
[Simila 2010] Simila, J.; Gernig, A.; Murray, P.; Fernandes, S.; Tuohy, M.G. Cloning and expression of a thermostable alpha-galactosidase from the thermophilic fungus Talaromyces emersonii in the methylotrophic yeast Pichia pastoris (2010), J. Microbiol. Biotechnol., 20, 1653-1663.
[Zhou 2012] Zhou, J.; Dong, Y.; Li, J.; Zhang, R.; Tang, X.; Mu, Y.; Xu, B.; Wu, Q.; Huang, Z. Cloning, heterologous expression, and characterization of novel protease-resistant alpha-galactosidase from new Sphingomonas strain (2012), J. Microbiol. Biotechnol., 22, 1532-1539.
[Rezessy-Szabo 2007b] Rezessy-Szabo, J.M.; Nguyen, Q.D.; Hoschke, A.; Braet, C.; Hajos, G.; Claeyssens, M. A novel thermostable alpha-galactosidase from the thermophilic fungus Thermomyces lanuginosus CBS 395.62/b purification and characterization (2007), Biochim. Biophys. Acta, 1770, 55-62 .
[Katrolia 2012] Katrolia, P.; Jia, H.; Yan, Q.; Song, S.; Jiang, Z.; Xu, H. Characterization of a protease-resistant alpha-galactosidase from the thermophilic fungus Rhizomucor miehei and its application in removal of raffinose family oligosaccharides (2012), Biores. Technol., 110, 578-586 .
[E 2015] E, S.; Potumarthi, R.; A, N.; Mangamoori, L. Purification and characterisation of intracellular alpha-galactosidases from Acinetobacter sp. (2015), 3 Biotech, 5, 925-932 .
[Yang 2015] Yang, D.; Tian, G.; Du, F.; Zhao, Y.; Zhao, L.; Wang, H.; Ng, T.B. A fungal alpha-galactosidase from Pseudobalsamia microspora capable of degrading raffinose family oligosaccharides (2015), Appl. Biochem. Biotechnol., 176, 2157-2169 .
[Yakimova 2017] Yakimova, B.; Tchorbanov, B.; Stoineva, I. Alpha-galactosidase and invertase from Penicillium chrysogenum sp.23 Purification, characteristics and hydrolysis of raffinose (2017), Bulg. Chem. Commun., 49, 101-106 .
[Baffa Junior 2018] Baffa Junior, J.; Viana, P.; de Rezende, S.; Soares, N.; Guimaraes, V. Immobilization of an alpha-galactosidase from Debaryomyces hansenni UFV-1 in cellulose film and its application in oligosaccharides hydrolysis (2018), Food Bioprod. Process., 111, 30-36 .
[Golotin 2016] Golotin, V.A.; Balabanova, L.A.; Noskova, Y.A.; Slepchenko, L.V.; Bakunina, I.Y.; Vorobieva, N.S.; Terenteva, N.A.; Rasskazov, V.A. Optimization of cold-adapted alpha-galactosidase expression in Escherichia coli (2016), Protein Expr. Purif., 123, 14-18 .